methyl isothiocyanate
Danio rerio, Comparative Toxicogenomics Database, MeSH C005227

Methyl isothiocyanate results in increased expression of mRNA:
- col2a1a, tbxta (PMID 16797628)

Methyl isothiocyanate affects the expression of mRNA:
- myod1 (PMID 16797628)
